Unassigned in Escherichia coli HS
Subsystem of iEcHS_1320, a genome-scale metabolic model of Escherichia coli HS. It holds 27 reactions and 34 genes.

reaction | equation | compartment | EC | gene rule | PMID
ACONIs: Aconitate isomerase (spontaneous) | Trans-Aconitate <-> Cis-Aconitate | cytosol | 5.3.3.7 | none (spontaneous) | -
ACONMT: Trans-aconitate methyltransferase | Trans-Aconitate + S-Adenosyl-L-methionine -> E-3-carboxy-2-pentenedioate 6-methyl ester + S-Adenosyl-L-homocysteine | cytosol | 2.1.1.144 | tam [EcHS_A1601] | -
ALPATE160pp: Apolipoprotein N-acyltransferase (phosphatidylethanolamine, periplasm) | Applipoprotein + Phosphatidylethanolamine (dihexadecanoyl, n-C16:0) -> 2-Acyl-sn-glycero-3-phosphoethanolamine (n-C16:0) + Lipoprotein | periplasm | - | lnt [EcHS_A0704] and lpp [EcHS_A1758] | -
ALPATG160pp: Apolipoprotein N-acyltransferase (phosphatidylglycerol, periplasm) | Applipoprotein + Phosphatidylglycerol (dihexadecanoyl, n-C16:0) -> 2-Acyl-sn-glycero-3-phosphoglycerol (n-C16:0) + Lipoprotein | periplasm | - | lnt [EcHS_A0704] and lpp [EcHS_A1758] | -
CHOLD: Choline dehydrogenase | Choline + NAD+ -> Betaine aldehyde + H+ + NADH | cytosol | 1.1.1.1 | betA [EcHS_A0370] | -
BETALDHx: Betaine-aldehyde dehydrogenase | Betaine aldehyde + H2O + NAD+ -> Glycine betaine + 2 H+ + NADH | cytosol | 1.2.1.8 | betB [EcHS_A0371] | -
BETALDHy: Betaine-aldehyde dehydrogenase | Betaine aldehyde + H2O + NADP+ -> Glycine betaine + 2 H+ + NADPH | cytosol | 1.2.1.8 | betB [EcHS_A0371] | -
CAT: Catalase | 2 Hydrogen peroxide -> 2 H2O + O2 | cytosol | 1.11.1.21, 1.11.1.6 | katE [EcHS_A1813] or katG [EcHS_A4176] | - Closed in the default model.
CBMKr: Carbamate kinase | ATP + CO2 + Ammonium <-> ADP + Carbamoyl phosphate + 2 H+ | cytosol | 2.7.2.2 | arcC [EcHS_A0595] or EcHS_A0383 or EcHS_A3034 | -
CYANST: Cyanide sulfurtransferase | Hydrogen cyanide + Thiosulfate -> H+ + Sulfite + Thiocyanate | cytosol | 2.8.1.1 | glpE [EcHS_A3622] | -
DSBAO1: DsbA protein reoxidation reaction (aerobic) | Periplasmic protein disulfide isomerase I (reduced) [periplasm] + Ubiquinone-8 [cytosol] -> Periplasmic protein disulfide isomerase I (oxidized) [periplasm] + Ubiquinol-8 [cytosol] | several | - | dsbA [EcHS_A4083] and dsbB [EcHS_A1288] | -
DSBAO2: DsbA protein reoxidation reaction (anaerobic) | Periplasmic protein disulfide isomerase I (reduced) [periplasm] + Menaquinone 8 [cytosol] -> Periplasmic protein disulfide isomerase I (oxidized) [periplasm] + Menaquinol 8 [cytosol] | several | - | dsbA [EcHS_A4083] and dsbB [EcHS_A1288] | -
DSBCGT: DsbC:glutathione thiotransferase | Protein disulfide isomerase II (oxidized) + 2 Reduced glutathione -> Protein disulfide isomerase II (reduced) + Oxidized glutathione | periplasm | - | dsbC [EcHS_A3052] | -
DSBDR: DsbD reductase | Fused thiol:disulfide interchange protein (oxidized) + Reduced thioredoxin -> Fused thiol:disulfide interchange protein (reduced) + Oxidized thioredoxin | cytosol | - | (dsbD [EcHS_A4377] and EcHS_A2739) or (dsbD [EcHS_A4377] and trx [EcHS_A3997]) | -
DSBGGT: DsbG:glutathione thiotransferase | Periplasmic disulfide isomerase/thiol-disulphide oxidase (oxidized) + 2 Reduced glutathione -> Periplasmic disulfide isomerase/thiol-disulphide oxidase (reduced) + Oxidized glutathione | periplasm | - | dsbG [EcHS_A0656] | -
FLDR2: Flavodoxin reductase (NADPH) | 2 Flavodoxin semi oxidized + NADPH -> 2 Flavodoxin reduced + H+ + NADP+ | cytosol | - | (fldA [EcHS_A0731] and fpr [EcHS_A4155]) or (fldB [EcHS_A3054] and fpr [EcHS_A4155]) | -
GRXR: Glutaredoxin reductase | Glutaredoxin (oxidized) + 2 Reduced glutathione -> Glutaredoxin (reduced) + Oxidized glutathione | cytosol | 1.8.4.2 | grxB [EcHS_A1187] or grxC [EcHS_A3822] or EcHS_A1732 or grxA [EcHS_A0952] | -
HCO3E: HCO3 equilibration reaction | CO2 + H2O <-> H+ + Bicarbonate | cytosol | 4.2.1.1 | can [EcHS_A0130] or cynT [EcHS_A0404] | -
GTHPi_copy1: Glutathione peridoxase | 2 Reduced glutathione + Hydrogen peroxide -> Oxidized glutathione + 2 H2O | cytosol | 1.11.1.9 | btuE [EcHS_A1790] | -
OXAMTC: Oxamate transcarbamoylase | Oxalureate + Phosphate -> Carbamoyl phosphate + Oxamate | cytosol | 2.1.3.5 | - | -
PPTHpp: Phosphonate hydrogenase (periplasm) | H2O + Phosphonate -> Hydrogen + Phosphate | periplasm | - | phoA [EcHS_A0451] | -
SPODM: Superoxide dismutase | 2 H+ + 2 Superoxide anion -> Hydrogen peroxide + O2 | cytosol | 1.15.1.1 | sodA [EcHS_A4138] or sodB [EcHS_A1735] | - Closed in the default model.
SPODMpp: Superoxide dismutase | 2 H+ + 2 Superoxide anion -> Hydrogen peroxide + O2 | periplasm | 1.15.1.1 | sodC [EcHS_A1723] | - Closed in the default model.
THIORDXi: Hydrogen peroxide reductase (thioredoxin) | Hydrogen peroxide + Reduced thioredoxin -> 2 H2O + Oxidized thioredoxin | cytosol | 1.11.1.15, 1.11.1.16 | (bcp [EcHS_A2612] and trx [EcHS_A3997]) or (bcp [EcHS_A2612] and EcHS_A2739) or btuE [EcHS_A1790] | -
SELNPS: Selenophosphate synthase | ATP + H2O + Selenide -> AMP + Phosphate + Selenophosphate | cytosol | 2.7.9.3 | selD [EcHS_A1848] | -
URIC: Uricase | 2 H2O + O2 + Urate -> Allantoin + CO2 + Hydrogen peroxide | cytosol | 1.7.3.3 | - | -
FLDR: Flavodoxin reductase (NADPH) | Flavodoxin (oxidized) - obsolete + H+ + NADPH -> Flavodoxin (reduced) - obsolete + NADP+ | cytosol | 1.19.1.1 | (fldA [EcHS_A0731] and fpr [EcHS_A4155]) or (fldB [EcHS_A3054] and fpr [EcHS_A4155]) | -